# all-trans-Undecaprenyl phosphate
KEGG compound C00348

Properties
Formula: C55H91O4P
Exact mass: 846.6655
Mol weight: 847.28

Classification
Lipids > PR  Prenol lipids > PR03 Polyprenols > PR0302 Bactoprenol monophosphates

Cross-references
PubChem: 3641
LIPIDMAPS: LMPR03020006
KNApSAcK: C00019557
NIKKAJI: J2.313.901D
